Pathway: L-lysine biosynthesis via DAP pathway
Organism: Desulforapulum autotrophicum (strain ATCC 43914 / DSM 3382 / VKM B-1955 / HRM2) (Desulfobacterium autotrophicum)

Class: Amino-acid biosynthesis

Sub-pathway: LL-2,6-diaminopimelate from (S)-tetrahydrodipicolinate (aminotransferase route)
Step 1 of 1: LL-diaminopimelate aminotransferase, gene dapL (HRM2_02680), UniProt C0QFJ4, EC 2.6.1.83
  (2S,6S)-2,6-diaminopimelate + 2-oxoglutarate = (S)-2,3,4,5-tetrahydrodipicolinate + L-glutamate + H2O + H(+) [RHEA:23988]
  Cofactors: pyridoxal 5'-phosphate
  Evidence for the pathway: by sequence model

Sub-pathway: DL-2,6-diaminopimelate from LL-2,6-diaminopimelate
Step 1 of 1: Diaminopimelate epimerase, gene dapF (HRM2_37680), UniProt C0QAP3, EC 5.1.1.7
  (2S,6S)-2,6-diaminopimelate = meso-2,6-diaminopimelate [RHEA:15393]
  Location: Cytoplasm
  Evidence for the pathway: by sequence model
